# [3H]clonidine
Type: synthetic organic

Targets:
- α2A-adrenoceptor [ADRA2A] (agonist, partial agonist; pKd 7.6; human; PMID 6259509)
- α2A-adrenoceptor [Adra2a] (agonist, partial agonist; pKd 8.8; rat; PMID 6254785)